Reaction: 1,4,5,6-tetrahydro-6-oxonicotinate (MNXM2168) + Oxidized-ferredoxins (MNXM588581) = Reduced-ferredoxins (MNXM681091) + 6-hydroxynicotinate (MNXM773)
Not balanced or not checked.
Compounds:
- 1,4,5,6-tetrahydro-6-oxonicotinate (MNXM2168; chebi:57777), C6H6NO3, charge -1, SMILES O=C1CCC(C(=O)[O-])=CN1
- Oxidized-ferredoxins (MNXM588581; seedM:cpd27757), Fe2S2*8, charge 6, SMILES [*][*][Fe+3]1([*][*])S[Fe+3]([*][*])([*][*])S1
- Reduced-ferredoxins (MNXM681091; seedM:cpd28082), Fe2S2*8, charge 5, SMILES [*][*][Fe+2]1([*][*])S[Fe+3]([*][*])([*][*])S1
- 6-hydroxynicotinate (MNXM773; chebi:57664), C6H4NO3, charge -1, SMILES O=C([O-])C1=CC=C(O)N=C1

The same reaction in each source database:
- ModelSEED: 1,4,5,6-Tetrahydro-6-oxonicotinate + Oxidized-ferredoxins = 2 H+ + 6-Hydroxynicotinate + Reduced-ferredoxins

Names: 6-oxotetrahydronicotinate dehydrogenase; 1,4,5,6-tetrahydro-6-oxonicotinate:ferredoxin oxidoreductase; 6-HYDROXYNICOTINATE-REDUCTASE-RXN.c; 6-hydroxynicotinate reductase; 6-hydroxynicotinic reductase; 6-oxo-1,4,5,6-tetrahydronicotinate:ferredoxin oxidoreductase; HNA reductase
EC numbers: 1.3.7.1 (6-hydroxynicotinate reductase)
Source identifiers: ModelSEED rxn18992
MetaNetX MNXR175232
